# Tetrathionate + H2O <=> Sulfate + Disulfanidesulfonate
KEGG reaction R13686

Equation:
Tetrathionate + H2O <=> Sulfate + Disulfanidesulfonate

Enzymes:
  tetrathionate hydrolase (EC 3.12.1.2)

Comment:
  the first step of two-step reaction (see R13400, R13686+R13687)
